# pyrethroid hydrolase
KEGG ortholog K20992
Symbol: pytH
EC: 3.1.1.88

Functional classification
KEGG Orthology (KO) > Not Included in Pathway or Brite > Unclassified: metabolism > Enzymes with EC numbers
Enzymes > 3. Hydrolases > 3.1  Acting on ester bonds > 3.1.1  Carboxylic-ester hydrolases > 3.1.1.88  pyrethroid hydrolase

Cross-references
COG: COG0596

References
Wang BZ et al. Cloning of a novel pyrethroid-hydrolyzing carboxylesterase gene from Sphingobium sp. strain JZ-1 and characterization of the gene product. Appl Environ Microbiol 75:5496-500 (2009) PMID:19581484
